Pathway figure: Schematic of the biosynthetic pathway of the post‐translational modification hypusine
Paper: A suggested vital function for eIF‐5A and dhs genes during murine malaria blood‐stage infection. David Kersting, et al. FEBS Open Bio. 2016 Aug;6(8):860-872. PMC4971841, F1
Automatic matches of the figure's words to Mus musculus gene names (unchecked): Dohh, Eif5a, H20

Caption: Schematic of the biosynthetic pathway of the post‐translational modification hypusine. Hypusine is formed within two subsequent steps. In the first step DHS transfers an aminopropyl moiety from the triamine spermidine to a specific lysine residue in the EIF‐5A precursor protein to form the deoxyhypusine intermediate. DOHH introduces a hydroxyl group into the side chain and thus completes hypusine formation. Targeting was performed for the eIF‐5A precursor protein and the DHS.
